Automatic matches of the figure's words to Homo sapiens gene names (unchecked): JUN, FOS, CAT, PRX, YKT6

Caption: The transcription factor AP-1 is activated through Jun and Fos that are phosphorylated by JNK. AP-1 upregulates PO activity, increases hemocytes phagocytosis, and upregulates genes expression for ROS detoxification. JNK expression is negatively regulated by miRNA-184a/b. Bacterial infection downregulates synthesis of miRNA-184, leading to deliverance of JNK pathway and activation of immune responses consequently, to protect pea aphid from infection and oxidative stress.
Paper: JNK pathway plays a key role in the immune system of the pea aphid and is regulated by microRNA-184. Li Ma, et al. PLoS Pathog. 2020 Jun;16(6):e1008627. PMC7343183, F8
Pathway figure: JNK pathway plays a key role in the immune system of the pea aphid and is regulated by microRNA-184
